Synechococcus elongatus PCC 7942: enzymatic reactions outside pathways, EC 3.2

Source: SynelCyc

Reactions:
- a glycogen + n H2O => n maltodextrin (EC 3.2.1.68; RXN-4301)
   enzyme: glycogen debranching enzyme, encoded by glgX (SYNPCC7942_0086); evidence: experimental, PMID 17321685
- a (1→4)-β-D-xylan + n H2O => n (1->4)-β-D-xylan oligosaccharide (EC 3.2.1.8; 3.2.1.8-RXN)
   enzyme: Endo-1,4-beta-xylanase, encoded by xynA (SYNPCC7942_1400)
- a peptidoglycan + H2O => a N-acetylmuramoyl-pentapeptide-diphosphoundecaprenol + N-acetyl-D-glucosamine (EC 3.2.1.17; 3.2.1.17-RXN)
   enzyme: lysozyme, encoded by SYNPCC7942_0756
- a ring-opened 7-methylguanine in DNA + H2O => 2,6-diamino-4-hydroxy-5-(N-methyl)formamidopyrimidine + an apurinic site within DNA (EC 3.2.2.23; 3.2.2.23-RXN)
   enzyme: formamidopyrimidine-DNA glycosylase, encoded by mutM (SYNPCC7942_1323)
- an α-limit dextrin + H2O => a debranched α-limit dextrin + maltotetraose (EC 3.2.1; RXN0-5146)
   enzyme: Glycogen debranching enzyme, encoded by malQ (SYNPCC7942_1575)
- an α-D-mannoside + H2O => α-D-mannose + a non glycosylated sugar acceptor (EC 3.2.1.24; 3.2.1.24-RXN)
   enzyme: putative alpha-mannosidase, encoded by ams1 (SYNPCC7942_1703)
- UDP-N-acetyl-α-D-glucosamine + H2O => N-acetyl-α-D-mannosamine + UDP + H+ (EC 3.2.1.183; RXN-9987)
   enzyme: UDP-N-acetylglucosamine 2-epimerase, encoded by nfrC (SYNPCC7942_0552)
- a poly(ADP-D-ribose) + H2O => a poly(ADP-D-ribose) + ADP-D-ribose (EC 3.2.1.143; 3.2.1.143-RXN)
   enzyme: ADP-ribosylglycohydrolase-like, encoded by draG (SYNPCC7942_1562)
